Mitophagy mechanisms
Sirtuins in mitophagy: key gatekeepers of mitochondrial quality. Francisco Alejandro Lagunas-Rangel, et al. Mol Cell Biochem. 2025 Jul 24;480(12). PMC12594717, F1

Mitophagy mechanisms. Mitophagy can proceed through both ubiquitin-dependent and receptor-mediated pathways. In ubiquitin-mediated mitophagy, mitochondrial damage and loss of membrane potential (ΔΨm) stabilize PINK1 on the outer mitochondrial membrane (OMM), where it recruits and activates PARKIN. PARKIN ubiquitinates multiple OMM proteins, forming polyubiquitin (poly-Ub) chains that are phosphorylated by PINK1, serving as “eat me” signals for the autophagy machinery. Adaptor proteins such as OPTN, SQSTM1/p62, CALCOCO2/NDP52, NBR1, and TAX1BP1 recognize these phosphorylated poly-Ub chains and link damaged mitochondria to autophagosomes via interaction with LC3. TBK1 further enhances this process by phosphorylating adaptor proteins, increasing their affinity for ubiquitinated substrates. In receptor-mediated mitophagy, proteins such as BNIP3, NIX, and FUNDC1 are embedded in the OMM and directly interact with LC3 to drive mitophagosome formation. PHB2, normally located in the inner mitochondrial membrane, is exposed to the OMM upon mitochondrial damage and also binds LC3. The expression and activation of specific receptors vary across tissues and stimuli, adding specificity to the process. Phosphorylation of BNIP3 and NIX enhances their LC3-binding ability, and these receptors also contribute to mitochondrial fission by promoting OPA1 disassembly and recruiting DRP1. Notably, PARKIN-mediated ubiquitination of NIX and BNIP3 illustrates the functional crosstalk between receptor-driven and ubiquitin-mediated mitophagy pathways

Candidate Homo sapiens genes, from OCR of the figure and alias matching: PHB2, PINK1, BNIP3, FUNDC1, OPTN, SQSTM1, CALCOCO2, NBR1, TAX1BP1, TBK1
